Curated chemical-gene interactions, Comparative Toxicogenomics Database
Organism: Macaca mulatta

Interactions in context:
- the compound inhibits the reaction [Ozone results in increased expression of IL25 mRNA] (PMID 31627909)
- the compound inhibits the reaction [Ozone results in increased expression of IL6 mRNA] (PMID 31627909)
- the compound inhibits the reaction [Ozone results in decreased expression of SFTPD protein] (PMID 31627909)

Effects on cell and tissue processes:
- the compound inhibits the reaction [Ozone results in increased neutrophil migration], in Lung (PMID 31627909)

Compound: LGM2605 (MeSH C000630836)
